RHEA:10032: peptidyl-glutaminase

Enzyme classification: EC 3.5.1.43, peptidyl-glutaminase
Equation: [protein]-C-terminal-L-glutamine + H2O = [protein]-C-terminal-L-glutamate + NH4(+)
Left side:
- [protein]-C-terminal-L-glutamine: GENERIC:14703; reactive part C-terminal L-glutaminyl residue (CHEBI:88115)
- H2O [water]: CHEBI:15377; formula H2O, charge 0; SMILES O
Right side:
- [protein]-C-terminal-L-glutamate: GENERIC:14704; reactive part C-terminal-L-glutamyl residue (CHEBI:78525)
- NH4(+) [ammonium]: CHEBI:28938; formula H4N, charge 1; SMILES [NH4+]
Reaction SMILES (left to right): *N[C@@H](CCC(N)=O)C(=O)[O-].[H]O[H]>>*N[C@@H](CCC(=O)[O-])C(=O)[O-].[H][N+]([H])([H])[H]
Status: approved, chemically balanced.
Gene Ontology function: GO:0050170 protein-glutaminase activity
Cross-references: MetaCyc PEPTIDYL-GLUTAMINASE-RXN; KEGG R04341
General form of 1 reaction(s):
- [prokaryotic ubiquitin-like protein]-C-terminal-L-glutamine + H2O = [prokaryotic ubiquitin-like protein]-C-terminal-L-glutamate + NH4(+) (RHEA:47952)

Literature: PMID:4928623
